iECO103_1326: Transport; Inner Membrane
Organism: Escherichia coli O103:H2 str. 12009
6 reactions and 1 gene.

1. S-methylmethionine permease (periplasm)
   H+ [periplasm] + S-Methyl-L-methionine [periplasm] -> H+ [cytosol] + S-Methyl-L-methionine [cytosol]

2. Butyrate transport via proton symport, reversible (periplasm)
   Butyrate (n-C4:0) [periplasm] + H+ [periplasm] <-> Butyrate (n-C4:0) [cytosol] + H+ [cytosol]

3. 5-Dehydro-D-gluconate transport via proton symport, reversible (periplasm)
   5-Dehydro-D-gluconate [periplasm] + H+ [periplasm] <-> 5-Dehydro-D-gluconate [cytosol] + H+ [cytosol]

4. L-idonate transport via proton symport, reversible (periplasm), EC 3.6.3
   H+ [periplasm] + L-Idonate [periplasm] <-> H+ [cytosol] + L-Idonate [cytosol]

5. Indole transport via proton symport, irreversible (periplasm)
   H+ [cytosol] + Indole [cytosol] -> H+ [periplasm] + Indole [periplasm]
   Genes: acrA [ECO103_0439]

6. Acetoacetate transport via proton symport  (periplasm)
   Acetoacetate [periplasm] + H+ [periplasm] <-> Acetoacetate [cytosol] + H+ [cytosol]